gallocatechol
Drosophila melanogaster, Comparative Toxicogenomics Database, MeSH C057580

Interactions in context:
- [epigallocatechin gallate co-treated with gallocatechol co-treated with epicatechin gallate co-treated with Catechin co-treated with CAT protein] results in decreased susceptibility to Hydrogen Peroxide (PMID 17440995)
- [epigallocatechin gallate co-treated with gallocatechol co-treated with epicatechin gallate co-treated with Catechin co-treated with CAT protein] results in decreased susceptibility to Paraquat (PMID 17440995)
- [epigallocatechin gallate co-treated with gallocatechol co-treated with epicatechin gallate co-treated with Catechin] results in increased activity of CAT protein (PMID 17440995)
- [epigallocatechin gallate co-treated with gallocatechol co-treated with epicatechin gallate co-treated with Catechin co-treated with SOD1 protein] results in decreased susceptibility to Hydrogen Peroxide (PMID 17440995)
- [epigallocatechin gallate co-treated with gallocatechol co-treated with epicatechin gallate co-treated with Catechin co-treated with SOD1 protein] results in decreased susceptibility to Paraquat (PMID 17440995)
- [epigallocatechin gallate co-treated with gallocatechol co-treated with epicatechin gallate co-treated with Catechin] results in increased activity of SOD1 protein (PMID 17440995)
- [epigallocatechin gallate co-treated with gallocatechol co-treated with epicatechin gallate co-treated with Catechin] results in increased activity of SOD2 protein (PMID 17440995)
